MNXR100167: Chondroitin glucuronyltransferase II, Golgi apparatus

Reaction: Chondroitin sulfate C (GalNAc6S-GlcA), precursor 2 + UDP = UDP-alpha-D-glucuronate + Chondroitin sulfate C (GalNAc6S-GlcA) and D (GlcNAc6S-GlcA2S), precursor 1
Not balanced or not checked.
Compounds:
- Chondroitin sulfate C (GalNAc6S-GlcA), precursor 2 (MNXM10945; biggM:cs_c_pre2)
- UDP (MNXM1102128; chebi:58223), C9H11N2O12P2, charge -3, SMILES O=C1C=CN([C@@H]2O[C@H](COP(=O)([O-])OP(=O)([O-])[O-])[C@@H](O)[C@H]2O)C(=O)N1
- UDP-alpha-D-glucuronate (MNXM1104890; chebi:58052), C15H19N2O18P2, charge -3, SMILES O=C1C=CN([C@@H]2O[C@H](COP(=O)([O-])OP(=O)([O-])O[C@H]3O[C@H](C(=O)[O-])[C@@H](O)[C@H](O)[C@H]3O)[C@@H](O)[C@H]2O)C(=O)N1
- Chondroitin sulfate C (GalNAc6S-GlcA) and D (GlcNAc6S-GlcA2S), precursor 1 (MNXM147064; biggM:cs_c_d_e_pre1)

The same reaction in each source database:
- BiGG GLCAT3g (Chondroitin glucuronyltransferase II, Golgi apparatus): H+ + Chondroitin sulfate C (GalNAc6S-GlcA), precursor 2 + UDP C9H11N2O12P2 = Chondroitin sulfate C (GalNAc6S-GlcA) and D (GlcNAc6S-GlcA2S), precursor 1 + UDP-D-glucuronate
